MNXR201751: reaction in the MetaNetX namespace

Reaction: taurocholate (MNXM1104296) [side 1] + 2-oxoglutarate (MNXM1368744) [side 2] = taurocholate (MNXM1104296) [side 2] + 2-oxoglutarate (MNXM1368744) [side 1]
Mass and charge balanced. Transport between compartments.
Compounds:
- taurocholate (MNXM1104296; chebi:36257), C26H44NO7S, charge -1, SMILES C[C@H](CCC(=O)NCCS(=O)(=O)[O-])[C@H]1CC[C@H]2[C@@H]3[C@H](O)C[C@@H]4C[C@H](O)CC[C@]4(C)[C@H]3C[C@H](O)[C@]12C
- 2-oxoglutarate (MNXM1368744; chebi:16810), C5H4O5, charge -2, SMILES O=C([O-])CCC(=O)C(=O)[O-]

The same reaction in each source database:
- Rhea 72547: taurocholate(out) + 2-oxoglutarate(in) = taurocholate(in) + 2-oxoglutarate(out)
